EC 3.4.23.B8: human T-cell leukemia virus type 1 protease (BRENDA) (part 2 of 4)
Reaction: Processing at the authentic HIV-1 PR recognition site and release of the mature p17 matrix and the p24 capsid protein, as a result of the cleavage of the -SQNY-/-PIVQ- cleavage site.

Inhibitors (-) (continued):
- acetyl-(L-(+)-alpha-phenylglycine)-(L-tert-leucine)-(allophenylnorstatine)-[(R)-5,5-dimethyl-1,3-thiazolidine-4-carboxylic acid]-Ile-Met-NH2; Human T-cell leukemia virus type I [Nguyen 2008]
- acetyl-(L-(+)-alpha-phenylglycine)-(L-tert-leucine)-(allophenylnorstatine)-[(R)-5,5-dimethyl-1,3-thiazolidine-4-carboxylic acid]-Ile-NH2; Human T-cell leukemia virus type I [Nguyen 2008]
- acetyl-(L-(+)-alpha-phenylglycine)-Ile-(allophenylnorstatine)-[(R)-5,5-dimethyl-1,3-thiazolidine-4-carboxylic acid]-Ile-Met-NH2; Human T-cell leukemia virus type I [Nguyen 2008]
- acetyl-(L-tert-leucine)-Ile-(allophenylnorstatine)-[(R)-5,5-dimethyl-1,3-thiazolidine-4-carboxylic acid]-Ile-Met-NH2; Human T-cell leukemia virus type I [Nguyen 2008]
- acetyl-Gln-Val-(allophenylnorstatine)-[(R)-5,5-dimethyl-1,3-thiazolidine-4-carboxylic acid]-Val-Met-NH2; Human T-cell leukemia virus type I [Nguyen 2008]
- acetyl-Ile-(L-(+)-alpha-phenylglycine)-(allophenylnorstatine)-[(R)-5,5-dimethyl-1,3-thiazolidine-4-carboxylic acid]-Ile-Met-NH2; Human T-cell leukemia virus type I [Nguyen 2008]
- acetyl-Ile-Ile-(allophenylnorstatine)-[(R)-5,5-dimethyl-1,3-thiazolidine-4-carboxylic acid]-(L-(+)-alpha-phenylglycine)-Met-NH2; Human T-cell leukemia virus type I [Nguyen 2008]
- acetyl-Ile-Ile-(allophenylnorstatine)-[(R)-5,5-dimethyl-1,3-thiazolidine-4-carboxylic acid]-(L-tert-leucine)-Met-NH2; Human T-cell leukemia virus type I [Nguyen 2008]
- acetyl-Ile-Ile-(allophenylnorstatine)-[(R)-5,5-dimethyl-1,3-thiazolidine-4-carboxylic acid]-Ile-Ala-NH2; Human T-cell leukemia virus type I [Nguyen 2008]
- acetyl-Ile-Ile-(allophenylnorstatine)-[(R)-5,5-dimethyl-1,3-thiazolidine-4-carboxylic acid]-Ile-Gln-NH2; Human T-cell leukemia virus type I [Nguyen 2008]
- acetyl-Ile-Ile-(allophenylnorstatine)-[(R)-5,5-dimethyl-1,3-thiazolidine-4-carboxylic acid]-Ile-Met-NH2; Human T-cell leukemia virus type I [Nguyen 2008]
- acetyl-Ile-Ile-(allophenylnorstatine)-[(R)-5,5-dimethyl-1,3-thiazolidine-4-carboxylic acid]-Ile-NH2; Human T-cell leukemia virus type I [Nguyen 2008]
- acetyl-Ile-Ile-(allophenylnorstatine)-[(R)-5,5-dimethyl-1,3-thiazolidine-4-carboxylic acid]-Ile-Phe-NH2; Human T-cell leukemia virus type I [Nguyen 2008]
- acetyl-Ile-Ile-(phenylnorstatine)-[(R)-5,5-dimethyl-1,3-thiazolidine-4-carboxylic acid]-Ile-Met-NH2; Human T-cell leukemia virus type I [Nguyen 2008]
- Ala-Pro-Gln-Val-statine-Val-Met-His-Pro; Human T-cell leukemia virus type I [Louis 1999, Shuker 2003]
- CS-I-51; Human T-cell leukemia virus type I [Ding 1998a]
- Gln-Met-Gln-Gly-Val-Leu-Tyr-Leu; Human T-cell leukemia virus type I [Shuker 2003]
- H-allophenylnorstatine-Pro-Val-Met-His-OH (HTLV-I inhibition below 30%); Human T-cell leukemia virus type I [Kimura 2007]
- H-Gln-Val-allophenylnorstatine-Pro-Val-Met-His-OH (HTLV-I inhibition below 30%); Human T-cell leukemia virus type I [Kimura 2007]
- H-Ile- NHCH(CH2CH(CH3)2)CH(OH)CH2-Pro-NHCH2C6H5I; Human T-cell leukemia virus type I [Naka 2006]
- H-Pro-Gln-Val-allophenylnorstatine-(R)-5,5-dimethyl-1,3-thiazolidine-4-carboxylic acid-Val-Met-His-OH (HTLV-I inhibition 99%); Human T-cell leukemia virus type I [Kimura 2007]
- H-Pro-Gln-Val-allophenylnorstatine-Pro-NH2 (HTLV-I inhibition below 30%); Human T-cell leukemia virus type I [Kimura 2007]
- H-Pro-Gln-Val-allophenylnorstatine-Pro-Val-Met-His-OH (HTLV-I inhibition 94%); Human T-cell leukemia virus type I [Kimura 2007]
- H-Pro-Gln-Val-allophenylnorstatine-Pro-Val-Met-NH2 (HTLV-I inhibition 86%); Human T-cell leukemia virus type I [Kimura 2007]
- H-Pro-Gln-Val-allophenylnorstatine-Pro-Val-NH2 (HTLV-I inhibition below 30%); Human T-cell leukemia virus type I [Kimura 2007]
- H-Pro-Pro-Val-Ile-NHCH(CH2CH(CH3)2)CH(OH)CH2-Pro-NHCH2C6H5I; Human T-cell leukemia virus type I [Naka 2006]
- H-Pro-Val-Ile-hydroxyethylamine[(R)-isobutyl,(R)-hydroxy]-Pro-NH-CH2-C6H4I; Human T-cell leukemia virus type I [Akaji 2003]
- H-Pro-Val-Ile-hydroxyethylamine[(R)-isobutyl,(S)-hydroxy]-Pro-NH-CH2-C6H4I; Human T-cell leukemia virus type I [Akaji 2003]
- H-Pro-Val-Ile-hydroxyethylamine[(S)-isobutyl,(R)-hydroxy]-Pro-NH-CH2-C6H4I; Human T-cell leukemia virus type I [Akaji 2003]
- H-Pro-Val-Ile-hydroxyethylamine[(S)-isobutyl,(S)-hydroxy]-Pro-NH-CH2-C6H4I; Human T-cell leukemia virus type I [Akaji 2003]
- H-Pro-Val-Ile-NHCH(CH2CH(CH3)2)CH(OH)CH2-Pro-Ile-NHCH2C6H5I; Human T-cell leukemia virus type I [Naka 2006]
- H-Pro-Val-Ile-NHCH(CH2CH(CH3)2)CH(OH)CH2-Pro-NHCH2C6H5I; Human T-cell leukemia virus type I [Naka 2006]
- H-Val-allophenylnorstatine-Pro-Val-Met-His-OH (HTLV-I inhibition below 30%); Human T-cell leukemia virus type I [Kimura 2007]
- H-Val-Ile-NHCH(CH2CH(CH3)2)CH(OH)CH2-Pro-Ile-NHCH2C6H5I; Human T-cell leukemia virus type I [Naka 2006]
- H-Val-Ile-NHCH(CH2CH(CH3)2)CH(OH)CH2-Pro-NHCH2C6H5I; Human T-cell leukemia virus type I [Naka 2006]
- isobutyl oxycarbonyl-Lys--Val-Val-(3S,4S)-statine-Ala-isoamylamine (i.e. CS-I-27); Human T-cell leukemia virus type I [Ding 1998a]
- isovaleryl-Lys-Val-(3S,4S)-statine-Ala-isoamylamine (i.e. CS-I-25); Human T-cell leukemia virus type I [Ding 1998a]
- isovaleryl-Val-Nle-(3S,4S)-statine-Ala-isoamylamine (i.e. CS-I-22); Human T-cell leukemia virus type I [Ding 1998a]
- isovaleryl-Val-Val-(3S,4S)-statine-Ala-Lys-methyl ester (i.e. CS-I-52); Human T-cell leukemia virus type I [Ding 1998a]
- isovaleryl-Val-Val-(3S,4S)-statine-Lys-isoamylamine (i.e. CS-I-51); Human T-cell leukemia virus type I [Ding 1998a]
- KNI-10220 (HTLV-1 PR-specific inhibitor, 61% inhibition at 50 nM); Human T-cell leukemia virus type I [Satoh 2010]
- KNI-10296c (HTLV-1 PR-specific inhibitor, 28% inhibition at 50 nM); Human T-cell leukemia virus type I [Satoh 2010]
- KNI-10516 (HTLV-1 PR-specific inhibitor, 86% inhibition at 50 nM); Human T-cell leukemia virus type I [Satoh 2010]
- KNI-10562 (78% inhibition at 50 nM); Human T-cell leukemia virus type I [Satoh 2010]
- KNI-10673; Human T-cell leukemia virus type I [Kheirabadi 2016]
- KNI-10673 (29% inhibition at 50 nM); Human T-cell leukemia virus type I [Satoh 2010]
- KNI-10681; Human T-cell leukemia virus type I [Kheirabadi 2016]
- KNI-10681 (HTLV-1 PR-specific inhibitor, 40% inhibition at 50 nM); Human T-cell leukemia virus type I [Satoh 2010]
- KNI-10683; Human T-cell leukemia virus type I [Kheirabadi 2016]
- KNI-10683 (HTLV-1 PR-specific inhibitor, 76% inhibition at 50 nM); Human T-cell leukemia virus type I [Satoh 2010]
- KNI-10729; Human T-cell leukemia virus type I [Kheirabadi 2016]
- KNI-10729 (HTLV-1 PR-specific inhibitor, 79% inhibition at 50 nM); Human T-cell leukemia virus type I [Satoh 2010]
- KNI-1595b; Human T-cell leukemia virus type I [Kheirabadi 2016]
- KNI-1595b (HTLV-1 PR-specific inhibitor, 5% inhibition at 50 nM); Human T-cell leukemia virus type I [Satoh 2010]
- KNI1595b; Human T-cell leukemia virus type I [Kheirabadi 2016]
- MES13-099; Human T-cell leukemia virus type I [Ding 1998a, Shuker 2003]
- N,N'-(3S,4S)-pyrrolidine-3,4-diylbis(4-amino-N-benzylbenzenesulfonamide); Human T-cell leukemia virus type I [Kuhnert 2015]
- N,N'-(3S,4S)-pyrrolidine-3,4-diylbis(N-benzyl-2-chlorobenzenesulfonamide); Human T-cell leukemia virus type I [Kuhnert 2015]
- N,N'-(3S,4S)-pyrrolidine-3,4-diylbis(N-benzyl-2-methylbenzenesulfonamide); Human T-cell leukemia virus type I [Kuhnert 2015]
- N,N'-(3S,4S)-pyrrolidine-3,4-diylbis(N-benzyl-4-nitrobenzenesulfonamide); Human T-cell leukemia virus type I [Kuhnert 2015]
- N,N'-(3S,4S)-pyrrolidine-3,4-diylbis(N-benzylbenzenesulfonamide); Human T-cell leukemia virus type I [Kuhnert 2015]
- N,N'-(3S,4S)-pyrrolidine-3,4-diylbis[N-(2-methylprop-2-en-1-yl)benzenesulfonamide]; Human T-cell leukemia virus type I [Kuhnert 2015]
- N,N'-(3S,4S)-pyrrolidine-3,4-diylbis[N-(3-methylbut-2-en-1-yl)benzenesulfonamide]; Human T-cell leukemia virus type I [Kuhnert 2015]
- N,N'-(3S,4S)-pyrrolidine-3,4-diylbis[N-(4-iodobenzyl)benzenesulfonamide]; Human T-cell leukemia virus type I [Kuhnert 2015]
- N,N'-(3S,4S)-pyrrolidine-3,4-diylbis[N-(prop-2-en-1-yl)benzenesulfonamide]; Human T-cell leukemia virus type I [Kuhnert 2015]
- N,N'-(3S,4S)-pyrrolidine-3,4-diylbis[N-[4-(trifluoromethyl)benzyl]benzenesulfonamide]; Human T-cell leukemia virus type I [Kuhnert 2015]
- N-(3-[[(benzylsulfamoyl)carbonyl]amino]-1-cyclopentylpropyl)-N-carbamoyl-N2-hydroxy-N2-(hydroxymethyl)glycinamide; Human T-cell leukemia virus type I [Selvaraj 2015]
- N-(3-[[(benzylsulfamoyl)carbonyl]amino]-1-cyclopentylpropyl)-N-carbamoyl-N2-hydroxy-N2-(hydroxymethyl)glycinamide (strong inhibition, enzyme-bound structure modelling and molecular dynamics); Human T-cell leukemia virus type I [Kheirabadi 2016]
- N-[(2R)-2-[(1R)-2-[(2R)-1-(benzylcarbamoyl)pyrrolidin-2-yl]-1-hydroxyethyl]-4-methylpentanoyl]-D-isoleucyl-D-valyl-D-prolyl-D-prolinamide; Human T-cell leukemia virus type I [Tatsumi 2010]
- N-[(2R)-2-[(1S)-2-[(2R)-1-(benzylcarbamoyl)pyrrolidin-2-yl]-1-hydroxyethyl]-4-methylpentanoyl]-D-isoleucyl-D-valyl-D-prolyl-D-prolinamide; Human T-cell leukemia virus type I [Tatsumi 2010]
- N-[(2S)-2-[(1R)-2-[(2R)-1-(benzylcarbamoyl)pyrrolidin-2-yl]-1-hydroxyethyl]-4-methylpentanoyl]-D-isoleucyl-D-valyl-D-prolyl-D-prolinamide; Human T-cell leukemia virus type I [Tatsumi 2010]
- N-[(2S)-2-[(1S)-2-[(2R)-1-(benzylcarbamoyl)pyrrolidin-2-yl]-1-hydroxyethyl]-4-methylpentanoyl]-D-isoleucyl-D-valyl-D-prolyl-D-prolinamide; Human T-cell leukemia virus type I [Tatsumi 2010]
- N-[(2S)-4-[(4R)-4-[(2,2-dimethylpropyl)carbamoyl]-5,5-dimethyl-1,3-thiazolidin-3-yl]-4-oxo-1-phenylbutan-2-yl]-N2-[(2S)-2-[(methoxycarbonyl)amino]-2-phenylacetyl]-3-methyl-L-valinamide; Human T-cell leukemia virus type I [Nguyen 2011b]
- N-[(2S)-4-[(4R)-4-[(2-tert-butylhydrazinyl)carbonyl]-5,5-dimethyl-1,3-thiazolidin-3-yl]-4-oxo-1-phenylbutan-2-yl]-N2-[(2S)-2-[(methoxycarbonyl)amino]-2-phenylacetyl]-3-methyl-L-valinamide; Human T-cell leukemia virus type I [Nguyen 2011b]
- N-[(2S,3R)-3-(acetylamino)-2-hydroxy-5-methylhexyl]-D-isoleucyl-D-valyl-D-prolinamide; Human T-cell leukemia virus type I [Tatsumi 2010]
- N-[(2S,3R)-3-[(1-acetyl-D-prolyl)amino]-2-hydroxy-5-methylhexyl]-D-isoleucyl-D-valyl-D-prolinamide; Human T-cell leukemia virus type I [Tatsumi 2010]
- N2-[(2S)-2-(b-alanylamino)-2-phenylacetyl]-N-[(2S)-4-[(4R)-4-[(2,2-dimethylpropyl)carbamoyl]-5,5-dimethyl-1,3-thiazolidin-3-yl]-4-oxo-1-phenylbutan-2-yl]-3-methyl-L-valinamide; Human T-cell leukemia virus type I [Nguyen 2011b]
- N2-[(2S)-2-(butanoylamino)-2-phenylacetyl]-N-[(2S)-4-[(4R)-4-[(2,2-dimethylpropyl)carbamoyl]-5,5-dimethyl-1,3-thiazolidin-3-yl]-4-oxo-1-phenylbutan-2-yl]-3-methyl-L-valinamide; Human T-cell leukemia virus type I [Nguyen 2011b]
- N2-[(2S)-2-amino-2-(2,4,6-trifluorophenyl)ethyl]-N-[(2S)-4-[(4R)-4-[(2,2-dimethylpropyl)carbamoyl]-5,5-dimethyl-1,3-thiazolidin-3-yl]-4-oxo-1-phenylbutan-2-yl]-3-methyl-L-valinamide; Human T-cell leukemia virus type I [Nguyen 2011a]
- pepstatin A; Human T-cell leukemia virus type I [Kobayashi 1991, Saiga 1993, Ding 1998b]
- phenyl (9S)-5-cyclopentyl-3,6,9-trihydroxy-2-(naphthalen-2-yl)-2,5,8,10-tetraazadodecane-12-sulfonate; Human T-cell leukemia virus type I [Kheirabadi 2016]
- Pro-Gln-Val-(allophenylnorstatine)-[(R)-5,5-dimethyl-1,3-thiazolidine-4-carboxylic acid]-Val-Met-His-Pro; Human T-cell leukemia virus type I [Nguyen 2008]
- Pro-Gln-Val-[(4S,3S)-4-amino-3-hydroxy-6-methylheptanoic acid]-Ala-Leu; Human T-cell leukemia virus type I [Kobayashi 1991]
- Pro-Gln-Val-allophenylnorstatine-Pro-Val-Met-His-Pro; Human T-cell leukemia virus type I [Nguyen 2008]
- Pro-Val-Ile-Pro-Leu-Asp-Pro-Ala-Arg-Arg-Pro-Val; Human T-cell leukemia virus type I [Shuker 2003]
- purvalanol-A (shows interactions with both chain A Gly34 and chain B Asp32 and Gly34 amino acid residues of the wild-type enzyme. Purvalanol A shows week interactions with the mutant HTLV-1 PR); Human T-cell leukemia virus type I [Selvaraj 2015]
- tert-butyloxycarbonyl-Val-Val-Phe-Psi[P(O)(OH)]-Phe-Val-Val-NH2; Human T-cell leukemia virus type I [Shuker 2003]
- Tyr-Leu-Pro-Glu-Ala-Lys-Arg-Pro-Pro-Val-Ile-Leu; Human T-cell leukemia virus type I [Shuker 2003]

Ki:
- 0.00000123 mM for N-(3-[[(benzylsulfamoyl)carbonyl]amino]-1-cyclopentylpropyl)-N-carbamoyl-N2-hydroxy-N2-(hydroxymethyl)glycinamide (pH and temperature not specified in the publication); Human T-cell leukemia virus type I [Kheirabadi 2016]
- 0.000006 mM for Ac-Ser-Leu-Asn-Phe-CH(OH)CH2NH-Pro-Ile-Val-methyl ester; Human T-cell leukemia virus type I [Shuker 2003]
- 0.000006 mM for Ac-Ser-Leu-Asn-Phe-CH(OH)CH2NH-Pro-Ile-Val-methyl ester (pH 5.3, 37°C); Human T-cell leukemia virus type I [Ding 1998a]
- 0.0000072 mM for isovaleryl-Lys-Val-(3S,4S)-statine-Ala-isoamylamine (pH 5.3, 37°C); Human T-cell leukemia virus type I [Ding 1998a]
- 0.0000219 mM for KNI1595b (pH and temperature not specified in the publication); Human T-cell leukemia virus type I [Kheirabadi 2016]
- 0.0000477 mM for 2-(4-tert-butylphenyl)-N-carbamoyl-N-[3-[([[(3,5-dichloro-4-oxopyridin-1(4H)-yl)methyl]sulfamoyl]carbonyl)amino]-3-[3-(hydroxyamino)-4-oxopyrrolidin-1-yl]propyl]acetamide (pH and temperature not specified in the publication); Human T-cell leukemia virus type I [Kheirabadi 2016]
- 0.00005 mM for Ac-Ala-Pro-Gln-Val-statine-Val-Met-His-Pro (recombinant enzyme, pH 5.5, 37°C); Human T-cell leukemia virus type I [Li 2005]
- 0.00005 mM for Ala-Pro-Gln-Val-statine-Val-Met-His-Pro; Human T-cell leukemia virus type I [Shuker 2003]
- 0.00005 mM for Ala-Pro-Gln-Val-statine-Val-Met-His-Pro (pH 5.6, 37°C); Human T-cell leukemia virus type I [Louis 1999]
- 0.00008 mM for 4-[(anilinocarbonyl)amino]-6-chlorobenzene-1,3-disulfonamide (pH 5.6, 37°C); Human T-cell leukemia virus type I [Louis 1999]
- 0.00008 mM for tert-butyloxycarbonyl-Val-Val-Phe[P(O)(OH)-]-Phe-Val-Val-NH2; Human T-cell leukemia virus type I [Shuker 2003]
- 0.000138 mM for isovaleryl-Val-Nle-(3S,4S)-statine-Ala-isoamylamine (pH 5.3, 37°C); Human T-cell leukemia virus type I [Ding 1998a]
- 0.000142 mM for isobutyl oxycarbonyl-Lys--Val-Val-(3S,4S)-statine-Ala-isoamylamine (pH 5.3, 37°C); Human T-cell leukemia virus type I [Ding 1998a]
- 0.000202 mM for 2-(4-tert-butylphenyl)-N-carbamoyl-N-[3-([[(pyridin-1(2H)-ylmethyl)sulfamoyl]carbonyl]amino)-3-(pyrrolidin-1-yl)propyl]acetamide (pH and temperature not specified in the publication); Human T-cell leukemia virus type I [Kheirabadi 2016]
- 0.00024 mM for MES13-099; Human T-cell leukemia virus type I [Shuker 2003]
- 0.000268 mM for phenyl (9S)-5-cyclopentyl-3,6,9-trihydroxy-2-(naphthalen-2-yl)-2,5,8,10-tetraazadodecane-12-sulfonate (pH and temperature not specified in the publication); Human T-cell leukemia virus type I [Kheirabadi 2016]
- 0.000306 mM for (2R)-2-[(3-[[(R)-amino(hydroxy)methyl][2-hydroxy-2-(naphthalen-2-yl)ethyl]amino]-3-cyclopentylpropyl)amino]-N-benzyl-2-hydroxyethanesulfonamide (pH and temperature not specified in the publication); Human T-cell leukemia virus type I [Kheirabadi 2016]
- 0.000466 mM for CS-I-51 (pH 5.3, 37°C); Human T-cell leukemia virus type I [Ding 1998a]
- 0.00111 mM for KNI-10673 (pH and temperature not specified in the publication); Human T-cell leukemia virus type I [Kheirabadi 2016]
- 0.00162 mM for KNI-10729 (pH and temperature not specified in the publication); Human T-cell leukemia virus type I [Kheirabadi 2016]
- 0.00197 mM for KNI-10683 (pH and temperature not specified in the publication); Human T-cell leukemia virus type I [Kheirabadi 2016]
- 0.00243 mM for MES13-099 (pH 5.3, 37°C); Human T-cell leukemia virus type I [Ding 1998a]
- 0.00317 mM for KNI-10681 (pH and temperature not specified in the publication); Human T-cell leukemia virus type I [Kheirabadi 2016]
- 0.00494 mM for H-Pro-Val-Ile-hydroxyethylamine[(R)-isobutyl,(R)-hydroxy]-Pro-NH-CH2-C6H4I; Human T-cell leukemia virus type I [Akaji 2003]
- 0.00549 mM for H-Pro-Val-Ile-hydroxyethylamine[(S)-isobutyl,(S)-hydroxy]-Pro-NH-CH2-C6H4I; Human T-cell leukemia virus type I [Akaji 2003]
- 0.0057 mM for Tyr-Leu-Pro-Glu-Ala-Lys-Arg-Pro-Pro-Val-Ile-Leu; Human T-cell leukemia virus type I [Shuker 2003]
- 0.0072 mM for isovaleryl-Val-Val-(3S,4S)-statine-Ala-Lys-methyl ester (pH 5.3, 37°C); Human T-cell leukemia virus type I [Ding 1998a]
- 0.017 mM for pepstatin A (pH 5.0, 37°C); Human T-cell leukemia virus type I [Kobayashi 1991]
- 0.038 mM for H-Pro-Val-Ile-hydroxyethylamine[(S)-isobutyl,(R)-hydroxy]-Pro-NH-CH2-C6H4I; Human T-cell leukemia virus type I [Akaji 2003]
- 0.0506 mM for Ac-Leu-Lys-Ala-Gln-Ile-His-Phe; Human T-cell leukemia virus type I [Shuker 2003]
- 0.07 mM for Gln-Met-Gln-Gly-Val-Leu-Tyr-Leu; Human T-cell leukemia virus type I [Shuker 2003]
- 0.0872 mM for Pro-Val-Ile-Pro-Leu-Asp-Pro-Ala-Arg-Arg-Pro-Val; Human T-cell leukemia virus type I [Shuker 2003]
- 0.093 mM for Ac-Leu-Val-Phe-H; Human T-cell leukemia virus type I [Shuker 2003]
- 0.2 mM for pepstatin A; Human T-cell leukemia virus type I [Ding 1998b]
- 0.217 mM for Ac-Thr-Val-Ser-Phe-Asn-Phe; Human T-cell leukemia virus type I [Shuker 2003]
- 0.252 mM for Ac-Thr-Leu-Asn-Phe; Human T-cell leukemia virus type I [Shuker 2003]
- 0.292 mM for H-Pro-Val-Ile-hydroxyethylamine[(R)-isobutyl,(S)-hydroxy]-Pro-NH-CH2-C6H4I; Human T-cell leukemia virus type I [Akaji 2003]
- 1.7 mM for Ac-Pro-Gln-Ile-Thr-Leu-Trp-Gln-Arg-Pro-NH2; Human T-cell leukemia virus type I [Shuker 2003]

IC50:
- 0.0000057 mM for N2-[(2S)-2-(b-alanylamino)-2-phenylacetyl]-N-[(2S)-4-[(4R)-4-[(2,2-dimethylpropyl)carbamoyl]-5,5-dimethyl-1,3-thiazolidin-3-yl]-4-oxo-1-phenylbutan-2-yl]-3-methyl-L-valinamide (recombinant protease mutant L40I, pH not specified in the publication, temperature not specified in the publication); Human T-cell leukemia virus type I [Nguyen 2011b]
- 0.0000064 mM for N2-[(2S)-2-(butanoylamino)-2-phenylacetyl]-N-[(2S)-4-[(4R)-4-[(2,2-dimethylpropyl)carbamoyl]-5,5-dimethyl-1,3-thiazolidin-3-yl]-4-oxo-1-phenylbutan-2-yl]-3-methyl-L-valinamide (recombinant protease mutant L40I, pH not specified in the publication, temperature not specified in the publication); Human T-cell leukemia virus type I [Nguyen 2011b]
- 0.0000072 mM for N-[(2S)-4-[(4R)-4-[(2,2-dimethylpropyl)carbamoyl]-5,5-dimethyl-1,3-thiazolidin-3-yl]-4-oxo-1-phenylbutan-2-yl]-N2-[(2S)-2-[(methoxycarbonyl)amino]-2-phenylacetyl]-3-methyl-L-valinamide (recombinant protease mutant L40I, pH not specified in the publication, temperature not specified in the publication); Human T-cell leukemia virus type I [Nguyen 2011b]
- 0.0000104 mM for N-[(2S)-4-[(4R)-4-[(2-tert-butylhydrazinyl)carbonyl]-5,5-dimethyl-1,3-thiazolidin-3-yl]-4-oxo-1-phenylbutan-2-yl]-N2-[(2S)-2-[(methoxycarbonyl)amino]-2-phenylacetyl]-3-methyl-L-valinamide (recombinant protease mutant L40I, pH not specified in the publication, temperature not specified in the publication); Human T-cell leukemia virus type I [Nguyen 2011b]
- 0.000013 mM for N2-[(2S)-2-amino-2-(2,4,6-trifluorophenyl)ethyl]-N-[(2S)-4-[(4R)-4-[(2,2-dimethylpropyl)carbamoyl]-5,5-dimethyl-1,3-thiazolidin-3-yl]-4-oxo-1-phenylbutan-2-yl]-3-methyl-L-valinamide (pH 5.6, 37°C); Human T-cell leukemia virus type I [Nguyen 2011a]
- 0.000015 mM for N,N'-(3S,4S)-pyrrolidine-3,4-diylbis(4-amino-N-benzylbenzenesulfonamide) (pH and temperature not specified in the publication); Human T-cell leukemia virus type I [Kuhnert 2015]
- 0.0000792 mM for (R)-N-isobutyl-3-(((2S,3S)-3-((2S)-2-[(2S)-2-benzoylamino-2-phenyl]acetylamino-3,3-dimethyl)butanoylamino-2-hydroxy-4-phenyl))butanoyl-5,5-dimethyl-1,3-thiazolidine-4-carboxamide (assay performed with mutant L40I); Human T-cell leukemia virus type I [Zhang 2008]
- 0.0000804 mM for (R)-N-isobutyl-3-(((2S,3S)-3-((2S)-2-[(2S)-2-(2,2-dimethyl)butanoylamino-2-phenyl]acetylamino-3,3-dimethyl)-butanoylamino-2-hydroxy-4-phenyl))butanoyl-5,5-dimethyl-1,3-thiazolidine-4-carboxamide (assay performed with mutant L40I); Human T-cell leukemia virus type I [Zhang 2008]
- 0.0000833 mM for (R)-N-isobutyl-3-(((2S,3S)-3-((2S)-2-[(2S)-2-(3,3-dimethyl)butanoylamino-2-phenyl]acetylamino-3,3-dimethyl)-butanoylamino-2-hydroxy-4-phenyl))butanoyl-5,5-dimethyl-1,3-thiazolidine-4-carboxamide (assay performed with mutant L40I); Human T-cell leukemia virus type I [Zhang 2008]
- 0.000084 mM for acetyl-(L-(+)-alpha-phenylglycine)-(L-tert-leucine)-(allophenylnorstatine)-[(R)-5,5-dimethyl-1,3-thiazolidine-4-carboxylic acid]-Ile-Gln-NH2; Human T-cell leukemia virus type I [Nguyen 2008]
- 0.0000842 mM for (R)-N-isobutyl-3-(((2S,3S)-3-((2S)-2-[(2S)-2-(2-methyl)pentanoylamino-2-phenyl]acetylamino-3,3-dimethyl)- butanoylamino-2-hydroxy-4-phenyl))butanoyl-5,5-dimethyl-1,3-thiazolidine-4-carboxamide (assay performed with mutant L40I); Human T-cell leukemia virus type I [Zhang 2008]
- 0.000088 mM for acetyl-Ile-Ile-(allophenylnorstatine)-[(R)-5,5-dimethyl-1,3-thiazolidine-4-carboxylic acid]-Ile-Met-NH2; Human T-cell leukemia virus type I [Nguyen 2008]
- 0.0000882 mM for (R)-N-isobutyl-3-(((2S,3S)-3-((2S)-2-[(2S)-2-(3-methyl)pentanoylamino-2-phenyl]acetylamino-3,3-dimethyl)butanoylamino-2-hydroxy-4-phenyl))butanoyl-5,5-dimethyl-1,3-thiazolidine-4-carboxamide (assay performed with mutant L40I); Human T-cell leukemia virus type I [Zhang 2008]
- 0.000092 mM for (R)-N-isobutyl-3-(((2S,3S)-3-((2S)-2-[(2S)-2-pentanoylamino-2-phenyl]acetylamino-3,3-dimethyl)butanoylamino-2-hydroxy-4-phenyl))butanoyl-5,5-dimethyl-1,3-thiazolidine-4-carboxamide (assay performed with mutant L40I); Human T-cell leukemia virus type I [Zhang 2008]
- 0.0000935 mM for (R)-N-isobutyl-3-(((2S,3S)-3-((2S)-2-[(2S)-2-isobutyrylamino-2-phenyl]acetylamino-3,3-dimethyl)butanoylamino-2-hydroxy-4-phenyl))butanoyl-5,5-dimethyl-1,3-thiazolidine-4-carboxamide (assay performed with mutant L40I); Human T-cell leukemia virus type I [Zhang 2008]
- 0.000095 mM for acetyl-Ile-Ile-(allophenylnorstatine)-[(R)-5,5-dimethyl-1,3-thiazolidine-4-carboxylic acid]-Ile-Phe-NH2; Human T-cell leukemia virus type I [Nguyen 2008]
- 0.0000965 mM for (R)-N-isobutyl-3-(((2S,3S)-3-((2S)-2-[(2S)-2-(4-methyl)pentanoylamino-2-phenyl]acetylamino-3,3-dimethyl) butanoylamino-2-hydroxy-4-phenyl))butanoyl-5,5-dimethyl-1,3-thiazolidine-4-carboxamide (assay performed with mutant L40I); Human T-cell leukemia virus type I [Zhang 2008]
- 0.0000969 mM for (R)-N-isobutyl-3-[[(2S,3S)-3-[(2S)-2-[(2S)-2-cyclopropanecarbonylamino-2-phenyl]acetylamino-3,3-dimethyl]butanoylamino-2-hydroxy-4-phenyl]]butanoyl-5,5-dimethyl-1,3-thiazolidine-4-carboxamide (assay performed with mutant L40I); Human T-cell leukemia virus type I [Zhang 2008]
- 0.0000982 mM for (R)-N-isobutyl-3-(((2S,3S)-3-((2S)-2-[(2S)-2-cyclohexanecarbonylamino-2-phenyl]acetylamino-3,3-dimethyl)-butanoylamino-2-hydroxy-4-phenyl))butanoyl-5,5-dimethyl-1,3-thiazolidine-4-carboxamide (assay performed with mutant L40I); Human T-cell leukemia virus type I [Zhang 2008]
- 0.000101 mM for acetyl-(L-(+)-alpha-phenylglycine)-(L-tert-leucine)-(allophenylnorstatine)-[(R)-5,5-dimethyl-1,3-thiazolidine-4-carboxylic acid]-Ile-Met-NH2; Human T-cell leukemia virus type I [Nguyen 2008]
- 0.0001017 mM for (R)-N-isobutyl-3-(((2S,3S)-3-((2S)-2-[(2S)-2-(3-methyl)butanoylamino-2-phenyl]acetylamino-3,3-dimethyl)-butanoylamino-2-hydroxy-4-phenyl))butanoyl-5,5-dimethyl-1,3-thiazolidine-4-carboxamide (assay performed with mutant L40I); Human T-cell leukemia virus type I [Zhang 2008]
- 0.000102 mM for acetyl-(L-(+)-alpha-phenylglycine)-Ile-(allophenylnorstatine)-[(R)-5,5-dimethyl-1,3-thiazolidine-4-carboxylic acid]-Ile-Met-NH2; Human T-cell leukemia virus type I [Nguyen 2008]
- 0.000103 mM for acetyl-(L-(+)-alpha-phenylglycine)-(L-tert-leucine)-(allophenylnorstatine)-[(R)-5,5-dimethyl-1,3-thiazolidine-4-carboxylic acid]-(2-methylbenzylamino); Human T-cell leukemia virus type I [Nguyen 2008]
- 0.0001043 mM for (R)-N-isobutyl-3-[[(2S,3S)-3-[(2S)-2-[(2S)-2-butyrylamino-2-phenyl]acetylamino-3,3-dimethyl]butanoylamino-2-hydroxy-4-phenyl]]butanoyl-5,5-dimethyl-1,3-thiazolidine-4-carboxamide (assay performed with mutant L40I); Human T-cell leukemia virus type I [Zhang 2008]
- 0.0001045 mM for (R)-N-isobutyl-3-(((2S,3S)-3-((2S)-2-[(2S)-2-propionylamino-2-phenyl]acetylamino-3,3-dimethyl)butanoylamino-2-hydroxy-4-phenyl))butanoyl-5,5-dimethyl-1,3-thiazolidine-4-carboxamide (assay performed with mutant L40I); Human T-cell leukemia virus type I [Zhang 2008]
- 0.0001048 mM for (R)-N-isobutyl-3-(((2S,3S)-3-((2S)-2-[(2S)-2-(3-phenyl)-propanoylamino-2-phenyl]acetylamino-3,3-dimethyl)butanoylamino-2-hydroxy-4-phenyl))butanoyl-5,5-dimethyl-1,3-thiazolidine-4-carboxamide (assay performed with mutant L40I); Human T-cell leukemia virus type I [Zhang 2008]
- 0.000107 mM for (R)-N-isobutyl-3-(((2S,3S)-3-((2S)-2-[(2S)-2-acetylamino-2-phenyl]acetylamino-3,3-dimethyl)butanoylamino-2-hydroxy-4-phenyl))butanoyl-5,5-dimethyl-1,3-thiazolidine-4-carboxamide (assay performed with mutant L40I); Human T-cell leukemia virus type I [Zhang 2008]
- 0.000107 mM for acetyl-(L-(+)-alpha-phenylglycine)-(L-tert-leucine)-(allophenylnorstatine)-[(R)-5,5-dimethyl-1,3-thiazolidine-4-carboxylic acid]-((2-methylpropyl)amino); Human T-cell leukemia virus type I [Nguyen 2008]
- 0.000113 mM for acetyl-(L-(+)-alpha-phenylglycine)-(L-tert-leucine)-(allophenylnorstatine)-[(R)-5,5-dimethyl-1,3-thiazolidine-4-carboxylic acid]-((2,2-dimethylpropyl)amino); Human T-cell leukemia virus type I [Nguyen 2008]
- 0.000123 mM for acetyl-Ile-Ile-(allophenylnorstatine)-[(R)-5,5-dimethyl-1,3-thiazolidine-4-carboxylic acid]-(L-(+)-alpha-phenylglycine)-Met-NH2; Human T-cell leukemia virus type I [Nguyen 2008]
- 0.00013 mM for H-Pro-Val-Ile-NHCH(CH2CH(CH3)2)CH(OH)CH2-Pro-Ile-NHCH2C6H5I; Human T-cell leukemia virus type I [Naka 2006]
- 0.000131 mM for acetyl-(L-(+)-alpha-phenylglycine)-(L-tert-leucine)-(allophenylnorstatine)-[(R)-5,5-dimethyl-1,3-thiazolidine-4-carboxylic acid]-(prop-2-en-1-ylamino); Human T-cell leukemia virus type I [Nguyen 2008]
- 0.00014 mM for acetyl-(L-(+)-alpha-phenylglycine)-(L-tert-leucine)-(allophenylnorstatine)-[(R)-5,5-dimethyl-1,3-thiazolidine-4-carboxylic acid]-((2-methylprop-2-en-1-yl)amino); Human T-cell leukemia virus type I [Nguyen 2008]
- 0.000144 mM for acetyl-(L-(+)-alpha-phenylglycine)-(L-tert-leucine)-(allophenylnorstatine)-[(R)-5,5-dimethyl-1,3-thiazolidine-4-carboxylic acid]-Ile-NH2; Human T-cell leukemia virus type I [Nguyen 2008]
- 0.000145 mM for acetyl-Ile-(L-(+)-alpha-phenylglycine)-(allophenylnorstatine)-[(R)-5,5-dimethyl-1,3-thiazolidine-4-carboxylic acid]-Ile-Met-NH2; Human T-cell leukemia virus type I [Nguyen 2008]
- 0.000146 mM for acetyl-(L-(+)-alpha-phenylglycine)-(L-tert-leucine)-(allophenylnorstatine)-[(R)-5,5-dimethyl-1,3-thiazolidine-4-carboxylic acid]-((cyclopropyl)amino); Human T-cell leukemia virus type I [Nguyen 2008]
- 0.000152 mM for Pro-Gln-Val-(allophenylnorstatine)-[(R)-5,5-dimethyl-1,3-thiazolidine-4-carboxylic acid]-Val-Met-His-Pro; Human T-cell leukemia virus type I [Nguyen 2008]
- 0.000159 mM for acetyl-Ile-Ile-(allophenylnorstatine)-[(R)-5,5-dimethyl-1,3-thiazolidine-4-carboxylic acid]-Ile-Gln-NH2; Human T-cell leukemia virus type I [Nguyen 2008]
- 0.000159 mM for Pro-Gln-Val-allophenylnorstatine-Pro-Val-Met-His-Pro; Human T-cell leukemia virus type I [Nguyen 2008]
- 0.00016 mM for acetyl-Ile-Ile-(allophenylnorstatine)-[(R)-5,5-dimethyl-1,3-thiazolidine-4-carboxylic acid]-Ile-Ala-NH2; Human T-cell leukemia virus type I [Nguyen 2008]
- 0.00018 mM for acetyl-Ile-Ile-(allophenylnorstatine)-[(R)-5,5-dimethyl-1,3-thiazolidine-4-carboxylic acid]-(L-tert-leucine)-Met-NH2; Human T-cell leukemia virus type I [Nguyen 2008]
- 0.00018 mM for acetyl-Ile-Ile-(phenylnorstatine)-[(R)-5,5-dimethyl-1,3-thiazolidine-4-carboxylic acid]-Ile-Met-NH2; Human T-cell leukemia virus type I [Nguyen 2008]
- 0.000193 mM for acetyl-(L-(+)-alpha-phenylglycine)-(L-tert-leucine)-(allophenylnorstatine)-[(R)-5,5-dimethyl-1,3-thiazolidine-4-carboxylic acid]-(propylamino); Human T-cell leukemia virus type I [Nguyen 2008]
- 0.000201 mM for acetyl-(L-tert-leucine)-Ile-(allophenylnorstatine)-[(R)-5,5-dimethyl-1,3-thiazolidine-4-carboxylic acid]-Ile-Met-NH2; Human T-cell leukemia virus type I [Nguyen 2008]
- 0.000249 mM for acetyl-Ile-Ile-(allophenylnorstatine)-[(R)-5,5-dimethyl-1,3-thiazolidine-4-carboxylic acid]-Ile-NH2; Human T-cell leukemia virus type I [Nguyen 2008]
- 0.00032 mM for acetyl-Ile-(L-(+)-alpha-phenylglycine)-(allophenylnorstatine)-[(R)-5,5-dimethyl-1,3-thiazolidine-4-carboxylic acid]-Ile-Met-NH2; Human T-cell leukemia virus type I [Nguyen 2008]
- 0.000331 mM for (R)-N-isobutyl-3-(((2S,3S)-3-((2S)-2-[(2S)-2-amino-2-phenyl]acetylamino-3,3-dimethyl)butanoylamino-2-hydroxy-4-phenylbutanoyl))-5,5-dimethyl-1,3-thiazolidine-4-carboxamide (assay performed with mutant L40I); Human T-cell leukemia virus type I [Zhang 2008]
- 0.000353 mM for acetyl-Gln-Val-(allophenylnorstatine)-[(R)-5,5-dimethyl-1,3-thiazolidine-4-carboxylic acid]-Val-Met-NH2; Human T-cell leukemia virus type I [Nguyen 2008]
- 0.000473 mM for acetyl-(L-(+)-alpha-phenylglycine)-(L-tert-leucine)-(allophenylnorstatine)-[(R)-5,5-dimethyl-1,3-thiazolidine-4-carboxylic acid]-(3-iodobenzylamino); Human T-cell leukemia virus type I [Nguyen 2008]
- 0.002 mM for N,N'-(3S,4S)-pyrrolidine-3,4-diylbis(N-benzylbenzenesulfonamide) (pH and temperature not specified in the publication); Human T-cell leukemia virus type I [Kuhnert 2015]
- 0.0024 mM for H-Pro-Pro-Val-Ile-NHCH(CH2CH(CH3)2)CH(OH)CH2-Pro-NHCH2C6H5I; Human T-cell leukemia virus type I [Naka 2006]
- 0.0024 mM for N,N'-(3S,4S)-pyrrolidine-3,4-diylbis(N-benzyl-2-chlorobenzenesulfonamide) (pH and temperature not specified in the publication); Human T-cell leukemia virus type I [Kuhnert 2015]
- 0.0026 mM for N,N'-(3S,4S)-pyrrolidine-3,4-diylbis(N-benzyl-2-methylbenzenesulfonamide) (pH and temperature not specified in the publication); Human T-cell leukemia virus type I [Kuhnert 2015]
- 0.0058 mM for H-Pro-Val-Ile-NHCH(CH2CH(CH3)2)CH(OH)CH2-Pro-NHCH2C6H5I; Human T-cell leukemia virus type I [Naka 2006]
- 0.0079 mM for N,N'-(3S,4S)-pyrrolidine-3,4-diylbis(N-benzyl-4-nitrobenzenesulfonamide) (pH and temperature not specified in the publication); Human T-cell leukemia virus type I [Kuhnert 2015]
- 0.0116 mM for N,N'-(3S,4S)-pyrrolidine-3,4-diylbis[N-(3-methylbut-2-en-1-yl)benzenesulfonamide] (pH and temperature not specified in the publication); Human T-cell leukemia virus type I [Kuhnert 2015]
- 0.0178 mM for N,N'-(3S,4S)-pyrrolidine-3,4-diylbis[N-(2-methylprop-2-en-1-yl)benzenesulfonamide] (pH and temperature not specified in the publication); Human T-cell leukemia virus type I [Kuhnert 2015]
- 0.0183 mM for H-Val-Ile-NHCH(CH2CH(CH3)2)CH(OH)CH2-Pro-Ile-NHCH2C6H5I; Human T-cell leukemia virus type I [Naka 2006]
- 0.0196 mM for H-Val-Ile-NHCH(CH2CH(CH3)2)CH(OH)CH2-Pro-NHCH2C6H5I; Human T-cell leukemia virus type I [Naka 2006]
- 0.16 mM for N-[(2S)-2-[(1R)-2-[(2R)-1-(benzylcarbamoyl)pyrrolidin-2-yl]-1-hydroxyethyl]-4-methylpentanoyl]-D-isoleucyl-D-valyl-D-prolyl-D-prolinamide (in 0.5 M sodium acetate buffer, pH 5.6, containing 10% (v/v) glycerol, 10 mM dithiothretiol and 4 M NaCl, temperature not specified in the publication); Human T-cell leukemia virus type I [Tatsumi 2010]
- 0.1725 mM for N,N'-(3S,4S)-pyrrolidine-3,4-diylbis[N-(prop-2-en-1-yl)benzenesulfonamide] (pH and temperature not specified in the publication); Human T-cell leukemia virus type I [Kuhnert 2015]
- 0.2 mM for N,N'-(3S,4S)-pyrrolidine-3,4-diylbis[N-(4-iodobenzyl)benzenesulfonamide] (pH and temperature not specified in the publication); Human T-cell leukemia virus type I [Kuhnert 2015]
- 0.25 mM for N,N'-(3S,4S)-pyrrolidine-3,4-diylbis[N-[4-(trifluoromethyl)benzyl]benzenesulfonamide] (pH and temperature not specified in the publication); Human T-cell leukemia virus type I [Kuhnert 2015]
- 0.35 mM for N-[(2R)-2-[(1R)-2-[(2R)-1-(benzylcarbamoyl)pyrrolidin-2-yl]-1-hydroxyethyl]-4-methylpentanoyl]-D-isoleucyl-D-valyl-D-prolyl-D-prolinamide (in 0.5 M sodium acetate buffer, pH 5.6, containing 10% (v/v) glycerol, 10 mM dithiothretiol and 4 M NaCl, temperature not specified in the publication); Human T-cell leukemia virus type I [Tatsumi 2010]
- 0.55 mM for N-[(2S)-2-[(1S)-2-[(2R)-1-(benzylcarbamoyl)pyrrolidin-2-yl]-1-hydroxyethyl]-4-methylpentanoyl]-D-isoleucyl-D-valyl-D-prolyl-D-prolinamide (in 0.5 M sodium acetate buffer, pH 5.6, containing 10% (v/v) glycerol, 10 mM dithiothretiol and 4 M NaCl, temperature not specified in the publication); Human T-cell leukemia virus type I [Tatsumi 2010]
- 1.5 mM for N-[(2R)-2-[(1S)-2-[(2R)-1-(benzylcarbamoyl)pyrrolidin-2-yl]-1-hydroxyethyl]-4-methylpentanoyl]-D-isoleucyl-D-valyl-D-prolyl-D-prolinamide (in 0.5 M sodium acetate buffer, pH 5.6, containing 10% (v/v) glycerol, 10 mM dithiothretiol and 4 M NaCl, temperature not specified in the publication); Human T-cell leukemia virus type I [Tatsumi 2010]
- 10 mM for N-[(2S,3R)-3-(acetylamino)-2-hydroxy-5-methylhexyl]-D-isoleucyl-D-valyl-D-prolinamide (IC50 above 10 mM, in 0.5 M sodium acetate buffer, pH 5.6, containing 10% (v/v) glycerol, 10 mM dithiothretiol and 4 M NaCl, temperature not specified in the publication); Human T-cell leukemia virus type I [Tatsumi 2010]
- 10 mM for N-[(2S,3R)-3-[(1-acetyl-D-prolyl)amino]-2-hydroxy-5-methylhexyl]-D-isoleucyl-D-valyl-D-prolinamide (IC50 above 10 mM, in 0.5 M sodium acetate buffer, pH 5.6, containing 10% (v/v) glycerol, 10 mM dithiothretiol and 4 M NaCl, temperature not specified in the publication); Human T-cell leukemia virus type I [Tatsumi 2010]

References:
[Kobayashi 1991] Kobayashi, M.; Ohi, Y.; Asano, T.; Hayakawa, T.; Kato, K.; Kakinuma, A.; Hatanaka, M. Purification and characterization of human T-cell leukemia virus type I protease produced in Escherichia coli (1991), FEBS Lett., 293, 106-110.
[Ding 1998a] Ding, Y.S.; Rich, D.H.; Ikeda, R.A. Substrates and inhibitors of human T-cell leukemia virus type I protease (1998), Biochemistry, 37, 17514-17518.
[Akaji 2003] Akaji, K.; Teruya, K.; Aimoto, S. Solid-Phase Synthesis of HTLV-1 Protease Inhibitors Containing Hydroxyethylamine Dipeptide Isostere (2003), J. Org. Chem., 68, 4755-4763.
[Louis 1999] Louis, J.M.; Oroszlan, S.; Tozser, J. Stabilization from autoproteolysis and kinetic characterization of the human T-cell leukemia virus type 1 proteinase (1999), J. Biol. Chem., 274, 6660-6666.
[Saiga 1993] Saiga, A.; Tanaka, T.; Orita, S.; Sato, A.; Sato, S.; Hachisu, T.; Abe, K.; Kimura, Y.; Kondo, Y.; Fujiwara, T.; et al. Human T-cell leukemia virus type 1 protease protein expressed in Escherichia coli possesses aspartic proteinase activity (1993), Arch. Virol., 128, 195-210.
[Ding 1998b] Ding, Y.S.; Owen, S.M.; Lal, R.B.; Ikeda, R.A. Efficient expression and rapid purification of human T-cell leukemia virus type 1 protease (1998), J. Virol., 72, 3383-3386.
[Shuker 2003] Shuker, S.B.; Mariani, V.L.; Herger, B.E.; Dennison, K.J. Understanding HTLV-I Protease (2003), Chem. Biol., 10, 373-380.
[Li 2005] Li, M.; Laco, G.S.; Jaskolski, M.; Rozycki, J.; Alexandratos, J.; Wlodawer, A.; Gustchina, A. Crystal structure of human T cell leukemia virus protease, a novel target for anticancer drug design (2005), Proc. Natl. Acad. Sci. USA, 102, 18332-18337.
[Zhang 2008] Zhang, M.; Nguyen, J.T.; Kumada, H.O.; Kimura, T.; Cheng, M.; Hayashi, Y.; Kiso, Y. Synthesis and activity of tetrapeptidic HTLV-I protease inhibitors possessing different P(3)-cap moieties (2008), Bioorg. Med. Chem., 16, 5795-5802.
[Naka 2006] Naka, H.; Teruya, K.; Bang, J.K.; Aimoto, S.; Tatsumi, T.; Konno, H.; Nosaka, K.; Akaji, K. Evaluations of substrate specificity and inhibition at PR/p3 cleavage site of HTLV-1 protease (2006), Bioorg. Med. Chem. Lett., 16, 3761-3764.
[Kimura 2007] Kimura, T.; Nguyen, J.T.; Maegawa, H.; Nishiyama, K.; Arii, Y.; Matsui, Y.; Hayashi, Y.; Kiso, Y. Chipping at large, potent human T-cell leukemia virus type 1 protease inhibitors to uncover smaller, equipotent inhibitors (2007), Bioorg. Med. Chem. Lett., 17, 3276-3280.
[Nguyen 2008] Nguyen, J.T.; Zhang, M.; Kumada, H.O.; Itami, A.; Nishiyama, K.; Kimura, T.; Cheng, M.; Hayashi, Y.; Kiso, Y. Truncation and non-natural amino acid substitution studies on HTLV-I protease hexapeptidic inhibitors (2008), Bioorg. Med. Chem. Lett., 18, 366-370.
[Tatsumi 2010] Tatsumi, T.; Awahara, C.; Naka, H.; Aimoto, S.; Konno, H.; Nosaka, K.; Akaji, K. Evaluation of retro-inverso modifications of HTLV-1 protease inhibitors containing a hydroxyethylamine isoster (2010), Bioorg. Med. Chem., 18, 2720-2727.
[Satoh 2010] Satoh, T.; Li, M.; Nguyen, J.T.; Kiso, Y.; Gustchina, A.; Wlodawer, A. Crystal structures of inhibitor complexes of human T-cell leukemia virus (HTLV-1) protease (2010), J. Mol. Biol., 401, 626-641.
[Nguyen 2011a] Nguyen, J.; Kato, K.; Kumada, H.; Hidaka, K.; Kimura, T.; Kiso, Y. Maintaining potent HTLV-I protease inhibition without the P3-cap moiety in small tetrapeptidic inhibitors (2011), Bioorg. Med. Chem. Lett., 21, 1832-1837.
[Nguyen 2011b] Nguyen, J.T.; Kato, K.; Hidaka, K.; Kumada, H.O.; Kimura, T.; Kiso, Y. Design and synthesis of several small-size HTLV-I protease inhibitors with different hydrophilicity profiles (2011), Bioorg. Med. Chem. Lett., 21, 2425-2429.
[Kuhnert 2015] Kuhnert, M.; Blum, A.; Steuber, H.; Diederich, W.E. Privileged structures meet human T-cell leukemia virus-1 (HTLV-1) C2-symmetric 3,4-disubstituted pyrrolidines as nonpeptidic HTLV-1 protease inhibitors (2015), J. Med. Chem., 58, 4845-4850 .
[Kheirabadi 2016] Kheirabadi, M.; Maleki, J.; Soufian, S.; Hosseini, S. Design of new potent HTLV-1 protease inhibitors in silico study (2016), Mol. Biol. Res. Commun., 5, 19-30 .
[Selvaraj 2015] Selvaraj, C.; Omer, A.; Singh, P.; Singh, S. Molecular insights of protein contour recognition with ligand pharmacophoric sites through combinatorial library design and MD simulation in validating HTLV-1 PR inhibitors (2015), Mol. Biosyst., 11, 178-189 .